Polyprotein P1234 (gene (REFSEQ) VENEZUELAN EQUINE ENCEPHALITIS VIRUS; NON-STRUCTURAL POLYPROTEIN PRECURSOR P1234, UniProt P36328, HMDBP12382); also called P1234, Non-structural polyprotein

Organism: Venezuelan equine encephalitis virus (strain P676)
EC: 2.1.1.-, 2.7.7.-, 3.4.22.-, 3.6.1.15, 3.6.1.74, 3.6.4.13, 3.2.2.-, 2.7.7.19, 2.7.7.48
Specific function: Inactive precursor of the viral replicase, which is activated by cleavages carried out by the viral protease nsP2.The early replication complex formed by the polyprotein P123 and nsP4 synthesizes the minus-strand RNAs (antigenome) (By similarity). Polyprotein P123 is a short-lived polyprotein that accumulates during early stage of infection (Probable). As soon P123 is cleaved into mature proteins, the plus-strand RNAs synthesis begins (By similarity).The early replication complex formed by the polyprotein P123' and nsP4 synthesizes minus-strand RNAs (antigenome) (Probable). Polyprotein P123' is a short-lived polyprotein that accumulates during early stage of infection (Probable). As soon P123' is cleaved into mature proteins, the plus-strand RNAs synthesis begins (Probable).Cytoplasmic capping enzyme that catalyzes two virus-specific reactions: methyltransferase and nsP1 guanylyltransferase (PubMed:26041283). mRNA-capping is necessary since all viral RNAs are synthesized in the cytoplasm, and host capping enzymes are restricted to the nucleus (Probable). The enzymatic reaction involves a covalent link between 7-methyl-GMP and nsP1, whereas eukaryotic capping enzymes form a covalent complex only with GMP (Probable). NsP1 capping consists in the following reactions: GTP is first methylated into 7-methyl-GMP and then is covalently linked to nsP1 to form the m7GMp-nsP1 complex from which 7-methyl-GMP complex is transferred to the mRNA to create the cap structure (PubMed:26041283). NsP1 is also needed for the initiation of the minus-strand RNAs synthesis (By similarity). Probably serves as a membrane anchor for the replication complex composed of nsP1-nsP4 (By similarity). Nsp1 is needed for the initiation of the minus-strand RNAs synthesis (By similarity). Palmitoylated nsP1 is remodeling host cell cytoskeleton, and induces filopodium-like structure formation at the surface of the host cell (By similarity).Multifunctional protein whose N-terminus is part of the RNA polymerase complex and displays NTPase, RNA triphosphatase and helicase activities (By similarity). NTPase and RNA triphosphatase are involved in viral RNA capping and helicase keeps a check on the dsRNA replication intermediates (By similarity). The C-terminus harbors a protease that specifically cleaves the polyproteins and releases the mature proteins (By similarity). Required for the shutoff of minus-strand RNAs synthesis (By similarity). Inhibits host translation to ensure maximal viral gene expression and evade host immune response (By similarity).Seems to be essential for minus-strand RNAs and subgenomic 26S mRNAs synthesis (By similarity). Displays mono-ADP-ribosylhydrolase activity (By similarity). ADP-ribosylation is a post-translational modification that controls various processes of the host cell and the virus probably needs to revert it for optimal viral replication (By similarity). Binds proteins of FXR family and sequesters them into the viral RNA replication complexes thereby inhibiting the formation of host stress granules on viral mRNAs (By similarity). The nsp3-FXR complexes bind viral RNAs and probably orchestrate the assembly of viral replication complexes, thanks to the ability of FXR family members to self-assemble and bind DNA (By similarity).Seems to be essential for minus-strand RNAs and subgenomic 26S mRNAs synthesis (By similarity). Displays mono-ADP-ribosylhydrolase activity (Probable). ADP-ribosylation is a post-translational modification that controls various processes of the host cell and the virus probably needs to revert it for optimal viral replication (Probable). Binds proteins of FXR family and sequesters them into the viral RNA replication complexes thereby inhibiting the formation of host stress granules on viral mRNAs (Probable). The nsp3'-FXR complexes bind viral RNAs and probably orchestrate the assembly of viral replication complexes, thanks to the ability of FXR family members to self-assemble and bind DNA (Probable).RNA dependent RNA polymerase (By similarity). Replicates genomic and antigenomic RNA by recognizing replications specific signals. The early replication complex formed by the polyprotein P123 and nsP4 synthesizes minus-strand RNAs (By similarity). The late replication complex composed of fully processed nsP1-nsP4 is responsible for the production of genomic and subgenomic plus-strand RNAs (By similarity).
Domains: A1pp; (PF01661), RdRP_2 (PF00978), Viral_helicase1 (PF01443), Vmethyltransf (PF01660), Peptidase_C9 (PF01707)

Gene Ontology
Biological process: viral RNA genome replication; suppression by virus of host RNA polymerase II activity; 7-methylguanosine mRNA capping; transcription, DNA-dependent
Cellular component: membrane; host cell plasma membrane; host cell cytoplasmic vesicle membrane; host cell filopodium; host cell nucleus
Molecular function: ATP binding; RNA binding; metal ion binding; mRNA methyltransferase activity; RNA helicase activity; nucleoside-triphosphatase activity; polynucleotide adenylyltransferase activity; polynucleotide 5'-phosphatase activity; RNA-directed RNA polymerase activity; cysteine-type peptidase activity; GTP binding

References
PMID 1448915, PMID 8709783, PMID 11390583, PMID 16485478, PMID 26041283, PMID 19386706, PMID 25291978